Xylem, root
Oryza sativa, GreenCells

Tissue: root

Markers from single-cell data (lncRNA) (66):
- OSAT_LNC000294
- OSAT_LNC001918
- LOC_Os11r13132
- XLOC_001146
- OSAT_LNC000862
- XLOC_002109
- OSAT_LNC000524
- OSAT_LNC001335
- XLOC_000724
- XLOC_001651
- OSAT_LNC000887
- OSAT_LNC000507
- XLOC_000853
- XLOC_000083
- OSAT_LNC001378
- OSAT_LNC001628
- LOC_Os06r39902
- OSAT_LNC000455
- XLOC_000843
- XLOC_001043
- XLOC_002350
- XLOC_000829
- LOC_Os12r26473
- OSAT_LNC001135
- OSAT_LNC000579
- XLOC_000001
- OSAT_LNC000444
- XLOC_000995
- XLOC_001057
- OSAT_LNC001765
- OSAT_LNC000043
- OSAT_LNC001516
- OSAT_LNC000396
- XLOC_000246
- XLOC_000093
- OSAT_LNC000050
- OSAT_LNC000436
- OSAT_LNC000703
- XLOC_000308
- XLOC_001148
- XLOC_000306
- OSAT_LNC000262
- XLOC_001217
- XLOC_000039
- OSAT_LNC001434
- XLOC_000497
- OSAT_LNC000844
- OSAT_LNC000863
- OSAT_LNC001653
- OSAT_LNC000630
- OSAT_LNC001212
- XLOC_001187
- OSAT_LNC001481
- XLOC_001002
- XLOC_000055
- LOC_Os04r24515
- XLOC_001496
- OSAT_LNC001731
- OSAT_LNC001153
- OSAT_LNC001491
- XLOC_001851
- OSAT_LNC000500
- OSAT_LNC000993
- XLOC_001613
- OSAT_LNC000858
- XLOC_000098
